BACE1: innate immunity interactions
Curated in InnateDB. Organism: Homo sapiens.

- NFATC4 interacts with BACE1 (physical association; BACE1 dna). chromatin immunoprecipitation assay, epithelial cell, neuroblastoma cell line, PMID 25663301